Relations of Homo sapiens AIFM1 in Comparative Toxicogenomics Database, through Pathway Commons
Pathway Commons computed the links between genes from records about chemicals. Many just mean that two genes share a chemical or a treatment in the cited papers.

AIFM1 controls consumption of glutathione [PMID 15316071].
AIFM1 has its expression controlled by BNIP3L [PMID 24755393]; GBA1; PPIF [PMID 31874198]; TNFSF10 [PMID 17707539].
AIFM1 has its state changed by BAK1 [PMID 22245142]; SLC16A1 [PMID 15781658, 19023563].
AIFM1 is affected by (+)-Tetrandrine [PMID 26822499]; (-)-epigallocatechin 3-gallate [PMID 16115949]; (-)-gambogic acid [PMID 19464570]; (S)-ropivacaine [PMID 28079261]; (Z)-3-(4-iodophenyl)-2-mercaptoacrylic acid [PMID 20484155]; (Z)-3-butylidenephthalide [PMID 16987298, 23770345]; 1-chloro-2,4-dinitrobenzene; 17beta-estradiol [PMID 21826169, 23373633, 25280774]; 2,3,7,8-tetrachlorodibenzodioxine [PMID 23152189, 33387578]; 2-(2-amino-3-methoxyphenyl)chromen-4-one [PMID 15880691]; 3-chloropropane-1,2-diol [PMID 28070108]; 4,4'-sulfonyldiphenol [PMID 31601247, 33312107, 34186270]; 4-hydroperoxycyclophosphamide [PMID 18034189]; 5-fluorouracil [PMID 16168113]; 6-bromoindirubin-3'-oxime [PMID 17991738]; 8-Br-cAMP [PMID 22079614]; Aflatoxin B2 alpha [PMID 30157460]; Arsenic Trioxide [PMID 15131059, 18412143]; Auriculasin [PMID 30817944]; Benzo[ghi]perylene [PMID 31518672]; Bisphenol B [PMID 34186270]; Clonidine [PMID 28115640]; Copper [PMID 15880691, 30911355]; Dasatinib [PMID 20664932]; FR900359 [PMID 37730182].
AIFM1 is affected by Glyphosate [PMID 31295307]; Gold [PMID 25462594]; Lupiwighteone [PMID 31604113]; N,N,N',N'-tetrakis(2-pyridylmethyl)ethylenediamine [PMID 18951928]; N-acetyl-L-cysteine [PMID 18034189, 18412143, 18951928, 19679660, 21741372, 31518672]; N-methyl-4-phenylpyridinium [PMID 12880480, 16860906, 19466539]; N-methyl-N'-nitro-N-nitrosoguanidine [PMID 15589979]; N-tosyl-L-phenylalanyl chloromethyl ketone [PMID 19679660]; NADP [PMID 22387748]; Pachymic acid [PMID 35524978]; Resveratrol [PMID 16617056, 16759640, 17636462, 18276737, 20484155, 22245142 and 3 more]; SB 203580 [PMID 17439724]; Selegiline [PMID 12880480]; Silver [PMID 25462594]; Thymol [PMID 21640085]; acrolein [PMID 19596284, 32699268]; actinomycin D [PMID 17707539]; aflatoxin B1 [PMID 30157460]; all-trans-retinoic acid [PMID 17701358]; alpha-mangostin [PMID 24480042]; alpha-pinene [PMID 32699268]; anthra[1,9-cd]pyrazol-6(2H)-one [PMID 18412143]; arsenite(3-) [PMID 22387748]; artesunate [PMID 24704559]; atrazine [PMID 22378314].
AIFM1 is affected by beauvericin [PMID 29203277]; benzamide [PMID 15589979]; benzo[a]pyrene [PMID 27901495]; bisphenol A [PMID 21786754, 21826169, 31601247, 33376534, 34186270, 37567409]; bisphenol F [PMID 33312107, 34186270]; bortezomib [PMID 12893773, 16024631]; bromoacetate [PMID 19753638]; buprofezin [PMID 36287832]; cadmium atom [PMID 14743397, 23548128, 35301059]; cannabidiol [PMID 30096889]; cantharidin [PMID 27113412]; capsaicin [PMID 20925121]; carbamazepine [PMID 24752500]; casticin [PMID 29098808, 32270916]; chelator [PMID 30911355]; chlorpyrifos [PMID 33078895]; chromium(6+) [PMID 16166740, 19459161, 29069462]; chrysazin [PMID 21126053]; cilostazol [PMID 20131233]; cisplatin [PMID 25450742]; cobalt dichloride [PMID 21687937]; cocaine [PMID 18000554]; copper(II) sulfate [PMID 19549813]; coumarin [PMID 32578917]; coumarins [PMID 19705353].
AIFM1 is affected by cyclosporin A [PMID 20106945, 20404319, 25562108]; deguelin [PMID 26592500]; diclofenac [PMID 24752500]; disodium selenite [PMID 18175754]; doxorubicin [PMID 16168113, 29803840]; ellagic acid [PMID 23554011]; entinostat [PMID 15059916]; fisetin [PMID 28181380]; formaldehyde [PMID 23649840]; fulvestrant [PMID 31601247]; homoeriodictyol [PMID 29902531]; hydrogen peroxide [PMID 19146853, 21179406, 25280774, 29902531]; isotretinoin [PMID 20436886]; ivermectin [PMID 32959892]; lead(0) [PMID 19921347, 31874198, 35300571]; methyl methanesulfonate [PMID 23649840]; methylmercury compound [PMID 35396826]; monocrotophos [PMID 33078895]; neoxanthin [PMID 17186379]; niclosamide [PMID 22576131]; nitric oxide [PMID 15126337]; nitrofen [PMID 17439724]; norfloxacin [PMID 32320760]; ochratoxin A [PMID 24755393]; olaparib [PMID 35396826].
AIFM1 is affected by ouabain [PMID 31436044]; oxidopamine [PMID 12880480, 24997245]; oxybuprocaine [PMID 27590991]; ozone [PMID 23033980, 32699268]; paclitaxel [PMID 16168113, 17701358, 18058816]; paracetamol [PMID 25704631, 29067470, 33387578]; perifosine [PMID 15781658]; phenanthridone [PMID 15589979]; phenobarbital [PMID 19159669]; phenylephrine [PMID 31605733]; phosphatidylcholine(1+) [PMID 21695227]; phytosphingosine [PMID 15486061]; picoxystrobin [PMID 33512557]; pyrethrins [PMID 35321623]; quercetin [PMID 20803121, 22431435, 30152185]; reactive oxygen species [PMID 18412143]; rotenone [PMID 12880480, 21216964]; rubitecan [PMID 21695227]; sappanchalcone [PMID 32590072]; seliciclib [PMID 16275999]; sirolimus [PMID 15767555]; sorafenib [PMID 16109713, 16959960, 17909059, 17991738, 20054642, 20117835]; sulfasalazine [PMID 12381674]; sulforaphane [PMID 26833863]; sulindac [PMID 15946692, 17136320].
AIFM1 is affected by tephrosin [PMID 20056314]; tert-butyl hydroperoxide [PMID 25522270]; thimerosal [PMID 12140745]; thymoquinone [PMID 29981725]; trichostatin A [PMID 15781658, 16026644]; ursolic acid [PMID 20630652]; valproic acid [PMID 23179753, 29154799]; volatile organic compound [PMID 32699268]; vorinostat [PMID 12893773, 15781658, 16026644]; zinc sulfate [PMID 18951928].
AIFM1 is in a complex with NFE2L2.